KATP channel
Type: complex
Organism: Homo sapiens
Identifier: SIGNOR-C274
Members: ABCC9, ABCC8, KCNJ11, KCNJ8

Curated causal relations that act on it:
ABCC8 (ATP-binding cassette sub-family C member 8) is a component of KATP channel (complex).
  Evidence (PMID 28842488; Homo sapiens): ATP-sensitive K+ (KATP) channels, found throughout the body, are generated as octameric complexes consisting of four pore-forming Kir6.1 or Kir6.2 subunits with four regulatory sulfonylurea receptor (SUR1 or SUR2) subunits.

ABCC9 (ATP-binding cassette sub-family C member 9) is a component of KATP channel (complex).
  Evidence (PMID 28842488; Homo sapiens): ATP-sensitive K+ (KATP) channels, found throughout the body, are generated as octameric complexes consisting of four pore-forming Kir6.1 or Kir6.2 subunits with four regulatory sulfonylurea receptor (SUR1 or SUR2) subunits.

KCNJ11 (ATP-sensitive inward rectifier potassium channel 11) is a component of KATP channel (complex).
  Evidence (PMID 28842488; Homo sapiens): ATP-sensitive K+ (KATP) channels, found throughout the body, are generated as octameric complexes consisting of four pore-forming Kir6.1 or Kir6.2 subunits with four regulatory sulfonylurea receptor (SUR1 or SUR2) subunits.

KCNJ8 (ATP-sensitive inward rectifier potassium channel 8) is a component of KATP channel (complex).
  Evidence (PMID 28842488; Homo sapiens): ATP-sensitive K+ (KATP) channels, found throughout the body, are generated as octameric complexes consisting of four pore-forming Kir6.1 or Kir6.2 subunits with four regulatory sulfonylurea receptor (SUR1 or SUR2) subunits.